A compound

[Properties]
  Formula: C5H4N4O
  Exact mass: 136.0385
  Mol weight: 136.11

[Reactions]
  IMP + H2O <=> this compound + D-Ribose 5-phosphate (R01128, EC 3.2.2.12)
  IMP + Diphosphate <=> this compound + 5-Phospho-alpha-D-ribose 1-diphosphate (R01132, EC 2.4.2.8)
  Adenine + H2O <=> this compound + Ammonia (R01244, EC 3.5.4.2)
  this compound + NAD+ + H2O <=> Xanthine + NADH + H+ (R01768, EC 1.17.1.4)
  this compound + Oxygen + H2O <=> Xanthine + Hydrogen peroxide (R01769, EC 1.17.3.2)
  Inosine + H2O <=> this compound + D-Ribose (R01770, EC 3.2.2.1, 3.2.2.2)
  Inosine + Orthophosphate <=> this compound + alpha-D-Ribose 1-phosphate (R01863, EC 2.4.2.1, 2.4.2.15)
  Deoxyinosine + Orthophosphate <=> this compound + 2-Deoxy-D-ribose 1-phosphate (R02748, EC 2.4.2.1, 2.4.2.4)
  Futalosine + H2O <=> Dehypoxanthine futalosine + this compound (R08587, EC 3.2.2.26)
  5'-S-Methyl-5'-thioinosine + Orthophosphate <=> this compound + S-Methyl-5-thio-D-ribose 1-phosphate (R09668, EC 2.4.2.44)

[Pathways]
  Purine metabolism (map00230)
  Metabolic pathways (map01100)
  Nucleotide metabolism (map01232)

[Modules]
  Adenine ribonucleotide degradation, AMP => Urate (M00958)

[Networks]
  Molybdenum cofactor biosynthesis (nt06025)
  Purine salvage pathway (nt06027)

[Classification]
  Phytochemical compounds > Alkaloids > Others > Purine alkaloids

The compound described above: Hypoxanthine
KEGG compound C00262
Also called: Purine-6-ol

[Cross-references]
  CAS: 68-94-0
  PubChem: 3560
  ChEBI: 17368
  KNApSAcK: C00001502
  PDB-CCD: HPA[PDBj]
  J-GLOBAL: J1.934H
